VA-RNA-induced production of type I IFNs through an IPS-1-mediated signaling pathway
Adenovirus Vector-Derived VA-RNA-Mediated Innate Immune Responses. Mitsuhiro Machitani, et al. Pharmaceutics. 2011 Sep;3(3):338-353. PMC3857070, Figure 2

VA-RNA-induced production of type I IFNs through an IPS-1-mediated signaling pathway. VA-RNA: virus-associated RNA; RIG-I: retinoic acid-inducible gene I; IPS-1: IFN-β promoter stimulator-1; IFN: interferon.

Candidate Homo sapiens genes, from OCR of the figure and alias matching: IFNA1, MAVS
